Text mining of the figure suggests these Homo sapiens genes: PPAT, PPCS, PPCDC

Caption: Schematic depicting pantothenate uptake and transformation into CoA through the CoA biosynthetic pathway. Most organisms rely on the uptake of exogenous pantothenate and virtually all organisms have pantothenate uptake capabilities.
Paper: Adipostatins E-J, New Potent Antimicrobials Identified as Inhibitors of Coenzyme-A Biosynthesis. Lyanne Gómez-Rodríguez, et al. Tetrahedron Lett. ;61(5):151469. PMC7453842, F1
Pathway figure: Schematic depicting pantothenate uptake and transformation into CoA through the CoA biosynthetic pathway
